D-glucarate degradation in Bacillus subtilis (strain 168)

Class: Carbohydrate acid metabolism

Sub-pathway: 2,5-dioxopentanoate from D-glucarate
Step 1 of 2: Probable glucarate dehydratase, gene gudD (BSU02490), UniProt P42238, EC 4.2.1.40
  D-glucarate = 5-dehydro-4-deoxy-D-glucarate + H2O [RHEA:14573]
  L-idarate = D-glucarate [RHEA:35619]
  Cofactors: Mg(2+)
  Evidence for the pathway: by similarity
Step 2 of 2: Probable 5-dehydro-4-deoxyglucarate dehydratase, gene ycbC (BSU02460), UniProt P42235, EC 4.2.1.41
  5-dehydro-4-deoxy-D-glucarate + H(+) = 2,5-dioxopentanoate + CO2 + H2O [RHEA:24608]
  Evidence for the pathway: by sequence model
